Aluminum Chloride (part 1 of 3)
Rattus norvegicus, Comparative Toxicogenomics Database, MeSH D000077410

Aluminum Chloride results in decreased expression of mRNA:
- Ccnd1, Ctnnb1, Fzd2, Lrp5, Myc, Tcf4, Wnt3a (PMID 26474975)
- Alpl, Col1a1, Smad4, Tgfb1, Tgfbr1, Tgfbr2 (PMID 26658030)
- Bmp2, Igf1, Runx2 (PMID 27470910)
- Bax, Bcl2 (PMID 16535832)
- Cat, Gpx1 (PMID 34663170)
- Hmox1, Nfe2l2 (PMID 36447373)
- Mapk1, Raf1 (PMID 22079183)
- Ar (PMID 21647756)
- Bdnf (PMID 24973631)
- mt-Co3 (PMID 11277571)
- Psen2 (PMID 28552514)
- Pth (PMID 11274267)
- Rela (PMID 27476752)
- Sod1 (PMID 28826906)

Aluminum Chloride results in increased expression of protein:
- Acp5, Il18, Il1b, Nlrp3, Pycard, Txnip (PMID 30292833)
- Il6, Nfkbia, Nos1, Tnf (PMID 31860774)
- Bace1, Ddit3, Hspa5 (PMID 33130240)
- Casp9, Crh, Pomc (PMID 27476752)
- Ptgs2, Rela (PMID 28552514)
- Abcc2 (PMID 16084594)
- Ache (PMID 35526705)
- App (PMID 19818510)
- Bax (PMID 17096939)
- Bcl2 (PMID 17967740)
- Casp3 (PMID 34944019)
- Gfap (PMID 26339337)
- Jun (PMID 23065425)
- Tf (PMID 20563666)

Aluminum Chloride results in increased expression of mRNA:
- Il1b, Il6, Mt2, Sod2, Tnf (PMID 25858877)
- Casp3, Casp9, Faslg, Jun (PMID 23065425)
- Nox1, Ptgs2, Tbxa2r (PMID 28826906)
- Nlrp3, Txnip (PMID 30292833)
- Ache (PMID 34663170)
- App (PMID 19818510)
- Bace1 (PMID 28552514)
- Bax (PMID 17096939)
- Bcl2 (PMID 25263842)
- Hras (PMID 22079183)
- Nfkbia (PMID 35526705)
- Nos2 (PMID 36447373)
- Nr3c1 (PMID 27476752)
- Smad4 (PMID 26658030)
- Smad7 (PMID 27720690)

Aluminum Chloride results in decreased expression of protein:
- Alpl, Bglap (PMID 23065425)
- Ar, Lhb (PMID 21647756)
- Bdnf, Jun (PMID 24973631)
- Ctnnb1, Wnt3a (PMID 26474975)
- Grin1, Grin2b (PMID 21619818)
- Lrp1, Mme (PMID 33130240)
- Mapk1, Raf1 (PMID 22079183)
- Ppp1ca, Ppp1cc (PMID 15113600)
- Alb (PMID 28552514)
- Bcl2 (PMID 17096939)
- Cat (PMID 25934431)
- Chuk (PMID 31860774)
- Mki67 (PMID 26339337)
- Pth (PMID 11274267)
- Sod1 (PMID 34944019)
- Tgfb1 (PMID 26658030)
- Wnt3 (PMID 35526705)

Aluminum Chloride results in decreased activity of protein:
- Atp1a1, Atp1a2, Atp1a3 (PMID 16162844)
- Fzd2, Lrp5 (PMID 26474975)
- Gsr, Gss (PMID 16084594)
- Abat (PMID 11696403)
- Ache (PMID 29185389)
- Alad (PMID 8098681)
- Alpl (PMID 27720690)
- Bglap (PMID 30292833)
- Cat (PMID 22422511)
- Chat (PMID 2303807)

Aluminum Chloride results in increased activity of protein:
- Casp3, Casp9 (PMID 25263842)
- Got1, Gpt (PMID 12197946)
- Ache (PMID 28552514)
- Acp5 (PMID 27720690)
- Gad1 (PMID 11696403)

Aluminum Chloride results in increased expression of protein modified form:
- App, Gsk3b, Mapt (PMID 35526705)
- Casp1 (PMID 30292833)

Aluminum Chloride results in decreased phosphorylation of protein:
- Akt1 (PMID 32383521)
- Creb1 (PMID 24973631)

Aluminum Chloride affects the expression of protein:
- Nr3c1, Rela (PMID 27476752)

Aluminum Chloride results in increased cleavage of protein:
- Akt1 (PMID 32383521)

Aluminum Chloride affects the phosphorylation of protein:
- Irs1 (PMID 32383521)

Interactions in context:
- ethyl 4-methoxycinnamate inhibits the reaction [Aluminum Chloride results in decreased activity of ACHE protein] (PMID 30588862)
- Flavonoids inhibits the reaction [Aluminum Chloride results in increased activity of ACHE protein] (PMID 34663170)
- Flavonoids inhibits the reaction [Aluminum Chloride results in increased expression of ACHE mRNA] (PMID 34663170)
- Genistein inhibits the reaction [Aluminum Chloride results in increased activity of ACHE protein] (PMID 28552514)
- Melatonin inhibits the reaction [Aluminum Chloride results in increased expression of ACHE protein] (PMID 35526705)
- Melatonin promotes the reaction [Zinc Sulfate inhibits the reaction [Aluminum Chloride results in increased expression of ACHE protein]] (PMID 35526705)
- N-acetyltryptophan inhibits the reaction [Aluminum Chloride results in decreased activity of ACHE protein] (PMID 29185389)
- neferine inhibits the reaction [Aluminum Chloride results in increased activity of ACHE protein] (PMID 31860774)
- Plant Extracts inhibits the reaction [Aluminum Chloride results in increased activity of ACHE protein] (PMID 28552514)
- Prodigiosin inhibits the reaction [Aluminum Chloride results in increased activity of ACHE protein] (PMID 36447373)
- Rivastigmine inhibits the reaction [Aluminum Chloride results in increased activity of ACHE protein] (PMID 34663170)
- Rivastigmine inhibits the reaction [Aluminum Chloride results in increased expression of ACHE mRNA] (PMID 34663170)
- Zinc Sulfate inhibits the reaction [Aluminum Chloride results in increased expression of ACHE protein] (PMID 35526705)
- Zinc Sulfate promotes the reaction [Melatonin inhibits the reaction [Aluminum Chloride results in increased expression of ACHE protein]] (PMID 35526705)
- Nicotinamide Mononucleotide inhibits the reaction [Aluminum Chloride results in increased expression of ACP5 protein] (PMID 30292833)
- [Biotin co-treated with coenzyme Q10] inhibits the reaction [Aluminum Chloride results in decreased phosphorylation of AKT1 protein] (PMID 32383521)
- [Biotin co-treated with coenzyme Q10] inhibits the reaction [Aluminum Chloride results in increased cleavage of AKT1 protein] (PMID 32383521)
- Biotin inhibits the reaction [Aluminum Chloride results in decreased phosphorylation of AKT1 protein] (PMID 32383521)
- Biotin inhibits the reaction [Aluminum Chloride results in increased cleavage of AKT1 protein] (PMID 32383521)
- coenzyme Q10 inhibits the reaction [Aluminum Chloride results in decreased phosphorylation of AKT1 protein] (PMID 32383521)
- coenzyme Q10 inhibits the reaction [Aluminum Chloride results in increased cleavage of AKT1 protein] (PMID 32383521)
- Genistein inhibits the reaction [Aluminum Chloride results in decreased expression of ALB protein] (PMID 28552514)
- Plant Extracts inhibits the reaction [Aluminum Chloride results in decreased expression of ALB protein] (PMID 28552514)
- TGFB1 protein inhibits the reaction [Aluminum Chloride results in decreased expression of ALPL mRNA] (PMID 27720690)
- [Aluminum Chloride results in increased expression of APP protein] which results in increased abundance of amyloid beta-protein (1-42) (PMID 33130240)
- [Biotin co-treated with coenzyme Q10] inhibits the reaction [Aluminum Chloride results in increased expression of APP protein] (PMID 32383521)
- Biotin inhibits the reaction [Aluminum Chloride results in increased expression of APP protein] (PMID 32383521)
- coenzyme Q10 inhibits the reaction [Aluminum Chloride results in increased expression of APP protein] (PMID 32383521)
- Ellagic Acid inhibits the reaction [Aluminum Chloride results in increased expression of APP protein] (PMID 34944019)
- Melatonin inhibits the reaction [Aluminum Chloride results in increased expression of APP protein] (PMID 33130240, 35526705)
- Melatonin inhibits the reaction [Aluminum Chloride results in increased expression of APP protein modified form] (PMID 35526705)
- Melatonin inhibits the reaction [[Aluminum Chloride results in increased expression of APP protein] which results in increased abundance of amyloid beta-protein (1-42)] (PMID 33130240)
- Melatonin promotes the reaction [Zinc Sulfate inhibits the reaction [Aluminum Chloride results in increased expression of APP protein]] (PMID 35526705)
- Melatonin promotes the reaction [Zinc Sulfate inhibits the reaction [Aluminum Chloride results in increased expression of APP protein modified form]] (PMID 35526705)
- Zinc Sulfate inhibits the reaction [Aluminum Chloride results in increased expression of APP protein] (PMID 35526705)
- Zinc Sulfate inhibits the reaction [Aluminum Chloride results in increased expression of APP protein modified form] (PMID 35526705)
- Zinc Sulfate promotes the reaction [Melatonin inhibits the reaction [Aluminum Chloride results in increased expression of APP protein]] (PMID 35526705)
- Zinc Sulfate promotes the reaction [Melatonin inhibits the reaction [Aluminum Chloride results in increased expression of APP protein modified form]] (PMID 35526705)
- Genistein inhibits the reaction [Aluminum Chloride results in increased expression of BACE1 mRNA] (PMID 28552514)
- Melatonin inhibits the reaction [Aluminum Chloride results in increased expression of BACE1 protein] (PMID 33130240)
- Plant Extracts inhibits the reaction [Aluminum Chloride results in increased expression of BACE1 protein] (PMID 28552514)
- Prodigiosin inhibits the reaction [Aluminum Chloride results in increased expression of BAX protein] (PMID 36447373)
- Prodigiosin inhibits the reaction [Aluminum Chloride results in decreased expression of BCL2 protein] (PMID 36447373)
- Caffeine inhibits the reaction [Aluminum Chloride results in decreased expression of BDNF mRNA] (PMID 26339337)
- Melatonin inhibits the reaction [Aluminum Chloride results in decreased expression of BDNF protein] (PMID 35526705)
- Melatonin promotes the reaction [Zinc Sulfate inhibits the reaction [Aluminum Chloride results in decreased expression of BDNF protein]] (PMID 35526705)
- Prodigiosin inhibits the reaction [Aluminum Chloride results in decreased expression of BDNF protein] (PMID 36447373)
- Zinc Sulfate inhibits the reaction [Aluminum Chloride results in decreased expression of BDNF protein] (PMID 35526705)
- Zinc Sulfate promotes the reaction [Melatonin inhibits the reaction [Aluminum Chloride results in decreased expression of BDNF protein]] (PMID 35526705)
- Nicotinamide Mononucleotide inhibits the reaction [Aluminum Chloride results in decreased activity of BGLAP protein] (PMID 30292833)
- Nicotinamide Mononucleotide inhibits the reaction [Aluminum Chloride results in decreased expression of BGLAP protein] (PMID 30292833)
- ginsenoside Rb1 inhibits the reaction [Aluminum Chloride results in decreased expression of BMP2 mRNA] (PMID 27470910)
- Nicotinamide Mononucleotide inhibits the reaction [Aluminum Chloride results in increased expression of CASP1 protein modified form] (PMID 30292833)
- [Melatonin co-treated with Aluminum Chloride] results in decreased expression of CASP12 protein (PMID 33130240)
- Ellagic Acid inhibits the reaction [Aluminum Chloride results in increased expression of CASP3 protein] (PMID 34944019)
- Melatonin inhibits the reaction [Aluminum Chloride results in increased expression of CASP3 protein] (PMID 35526705)
- Melatonin promotes the reaction [Zinc Sulfate inhibits the reaction [Aluminum Chloride results in increased expression of CASP3 protein]] (PMID 35526705)
- Prodigiosin inhibits the reaction [Aluminum Chloride results in increased activity of CASP3 protein] (PMID 36447373)
- Zinc Sulfate inhibits the reaction [Aluminum Chloride results in increased expression of CASP3 protein] (PMID 35526705)
- Zinc Sulfate promotes the reaction [Melatonin inhibits the reaction [Aluminum Chloride results in increased expression of CASP3 protein]] (PMID 35526705)
- [Acrylamide co-treated with Aluminum Chloride] results in decreased activity of CAT protein (PMID 25858877)
- [Aluminum Chloride co-treated with Acrylamide] results in decreased expression of CAT protein (PMID 25934431)
- ethyl 4-methoxycinnamate inhibits the reaction [Aluminum Chloride results in decreased activity of CAT protein] (PMID 30588862)
- Flavonoids inhibits the reaction [Aluminum Chloride results in decreased activity of CAT protein] (PMID 34663170)
- Flavonoids inhibits the reaction [Aluminum Chloride results in decreased expression of CAT mRNA] (PMID 34663170)
- neferine inhibits the reaction [Aluminum Chloride results in decreased expression of CAT protein] (PMID 31860774)
- Prodigiosin inhibits the reaction [Aluminum Chloride results in decreased activity of CAT protein] (PMID 36447373)
- Rivastigmine inhibits the reaction [Aluminum Chloride results in decreased activity of CAT protein] (PMID 30588862, 34663170)
- Zinc Sulfate inhibits the reaction [Aluminum Chloride results in decreased activity of CAT protein] (PMID 22422511)
- neferine inhibits the reaction [Aluminum Chloride results in decreased expression of CHUK protein] (PMID 31860774)
- TGFB1 protein inhibits the reaction [Aluminum Chloride results in decreased expression of COL1A1 mRNA] (PMID 27720690)
- Melatonin inhibits the reaction [Aluminum Chloride results in decreased expression of CTNNB1 protein] (PMID 35526705)
- Zinc Sulfate inhibits the reaction [Aluminum Chloride results in decreased expression of CTNNB1 protein] (PMID 35526705)
- Melatonin inhibits the reaction [Aluminum Chloride results in increased expression of DDIT3 protein] (PMID 33130240)
- [Genistein co-treated with Aluminum Chloride] results in increased expression of ESR2 mRNA (PMID 28552514)
- [Plant Extracts co-treated with Aluminum Chloride] results in increased expression of ESR2 mRNA (PMID 28552514)
- Caffeine inhibits the reaction [Aluminum Chloride results in increased expression of GFAP protein] (PMID 26339337)
- Genistein inhibits the reaction [Aluminum Chloride results in increased activity of GPT protein] (PMID 28552514)
- Plant Extracts inhibits the reaction [Aluminum Chloride results in increased activity of GPT protein] (PMID 28552514)
- Flavonoids inhibits the reaction [Aluminum Chloride results in decreased expression of GPX1 mRNA] (PMID 34663170)
- Melatonin inhibits the reaction [Aluminum Chloride results in increased expression of GSK3B protein modified form] (PMID 35526705)
- Melatonin promotes the reaction [Zinc Sulfate inhibits the reaction [Aluminum Chloride results in increased expression of GSK3B protein modified form]] (PMID 35526705)
- Zinc Sulfate inhibits the reaction [Aluminum Chloride results in increased expression of GSK3B protein modified form] (PMID 35526705)
- Zinc Sulfate promotes the reaction [Melatonin inhibits the reaction [Aluminum Chloride results in increased expression of GSK3B protein modified form]] (PMID 35526705)
- Genistein inhibits the reaction [Aluminum Chloride results in decreased activity of GSR protein] (PMID 28552514)
- Plant Extracts inhibits the reaction [Aluminum Chloride results in decreased activity of GSR protein] (PMID 28552514)
- Prodigiosin inhibits the reaction [Aluminum Chloride results in decreased activity of GSR protein] (PMID 36447373)
- Prodigiosin inhibits the reaction [Aluminum Chloride results in decreased expression of HMOX1 mRNA] (PMID 36447373)
- Melatonin inhibits the reaction [Aluminum Chloride results in increased expression of HSPA5 protein] (PMID 33130240)
- ginsenoside Rb1 inhibits the reaction [Aluminum Chloride results in decreased expression of IGF1 mRNA] (PMID 27470910)
- Nicotinamide Mononucleotide inhibits the reaction [Aluminum Chloride results in increased expression of IL18 protein] (PMID 30292833)
- [Acrylamide co-treated with Aluminum Chloride] results in increased expression of IL1B mRNA (PMID 25858877)
- [Aluminum Chloride co-treated with Acrylamide] results in increased expression of IL1B mRNA (PMID 25934431)
- [Biotin co-treated with coenzyme Q10] inhibits the reaction [Aluminum Chloride results in increased expression of IL1B protein] (PMID 32383521)
- Biotin inhibits the reaction [Aluminum Chloride results in increased expression of IL1B protein] (PMID 32383521)
- coenzyme Q10 inhibits the reaction [Aluminum Chloride results in increased expression of IL1B protein] (PMID 32383521)
- [Galactose co-treated with Aluminum Chloride] results in increased expression of IL1B protein (PMID 29405769)
- Melatonin inhibits the reaction [Aluminum Chloride results in increased expression of IL1B protein] (PMID 35526705)
- Melatonin promotes the reaction [Zinc Sulfate inhibits the reaction [Aluminum Chloride results in increased expression of IL1B protein]] (PMID 35526705)
- neferine inhibits the reaction [Aluminum Chloride results in increased expression of IL1B protein] (PMID 31860774)
- Nicotinamide Mononucleotide inhibits the reaction [Aluminum Chloride results in increased expression of IL1B protein] (PMID 30292833)
- Prodigiosin inhibits the reaction [Aluminum Chloride results in increased expression of IL1B protein] (PMID 36447373)
- thymoquinone inhibits the reaction [[Galactose co-treated with Aluminum Chloride] results in increased expression of IL1B protein] (PMID 29405769)
- Zinc Sulfate inhibits the reaction [Aluminum Chloride results in increased expression of IL1B protein] (PMID 35526705)
- Zinc Sulfate promotes the reaction [Melatonin inhibits the reaction [Aluminum Chloride results in increased expression of IL1B protein]] (PMID 35526705)
- [Acrylamide co-treated with Aluminum Chloride] results in increased expression of IL6 mRNA (PMID 25858877)
- [Aluminum Chloride co-treated with Acrylamide] results in increased expression of IL6 mRNA (PMID 25934431)
- [Biotin co-treated with coenzyme Q10] inhibits the reaction [Aluminum Chloride results in increased expression of IL6 protein] (PMID 32383521)
- Biotin inhibits the reaction [Aluminum Chloride results in increased expression of IL6 protein] (PMID 32383521)
- coenzyme Q10 inhibits the reaction [Aluminum Chloride results in increased expression of IL6 protein] (PMID 32383521)
- neferine inhibits the reaction [Aluminum Chloride results in increased expression of IL6 protein] (PMID 31860774)
- [Galactose co-treated with Aluminum Chloride] results in increased expression of IRF3 mRNA (PMID 29405769)
- thymoquinone inhibits the reaction [[Galactose co-treated with Aluminum Chloride] results in increased expression of IRF3 mRNA] (PMID 29405769)
- [Biotin co-treated with coenzyme Q10] inhibits the reaction [Aluminum Chloride affects the phosphorylation of IRS1 protein] (PMID 32383521)
- Biotin inhibits the reaction [Aluminum Chloride affects the phosphorylation of IRS1 protein] (PMID 32383521)
- coenzyme Q10 inhibits the reaction [Aluminum Chloride affects the phosphorylation of IRS1 protein] (PMID 32383521)
- Melatonin inhibits the reaction [Aluminum Chloride results in decreased expression of LRP1 protein] (PMID 33130240)
- [Aluminum Chloride co-treated with ferric chloride] results in increased phosphorylation of MAPK3 protein (PMID 16728372)
- Aluminum Chloride results in increased phosphorylation of and results in increased activity of MAPK8 protein (PMID 12865155)
- CEP-11004 inhibits the reaction [Aluminum Chloride results in increased phosphorylation of and results in increased activity of MAPK8 protein] (PMID 12865155)
- Aluminum Chloride results in increased phosphorylation of and results in increased activity of MAPK9 protein (PMID 12865155)
- CEP-11004 inhibits the reaction [Aluminum Chloride results in increased phosphorylation of and results in increased activity of MAPK9 protein] (PMID 12865155)
- Melatonin inhibits the reaction [Aluminum Chloride results in increased expression of MAPT protein modified form] (PMID 35526705)
- Melatonin promotes the reaction [Zinc Sulfate inhibits the reaction [Aluminum Chloride results in increased expression of MAPT protein modified form]] (PMID 35526705)
- Zinc Sulfate inhibits the reaction [Aluminum Chloride results in increased expression of MAPT protein modified form] (PMID 35526705)
- Zinc Sulfate promotes the reaction [Melatonin inhibits the reaction [Aluminum Chloride results in increased expression of MAPT protein modified form]] (PMID 35526705)
- Caffeine inhibits the reaction [Aluminum Chloride results in decreased expression of MKI67 protein] (PMID 26339337)
- Melatonin inhibits the reaction [Aluminum Chloride results in decreased expression of MME protein] (PMID 33130240)
- [Acrylamide co-treated with Aluminum Chloride] results in increased expression of MT2A mRNA (PMID 25858877)
- [Galactose co-treated with Aluminum Chloride] results in increased expression of MYD88 mRNA (PMID 29405769)
- thymoquinone inhibits the reaction [[Galactose co-treated with Aluminum Chloride] results in increased expression of MYD88 mRNA] (PMID 29405769)
- [Aluminum Chloride results in increased abundance of Aluminum] which results in decreased expression of NES protein (PMID 32959702)
- Sildenafil Citrate inhibits the reaction [[Aluminum Chloride results in increased abundance of Aluminum] which results in decreased expression of NES protein] (PMID 32959702)
- Prodigiosin inhibits the reaction [Aluminum Chloride results in decreased expression of NFE2L2 mRNA] (PMID 36447373)
- Melatonin inhibits the reaction [Aluminum Chloride results in increased expression of NFKBIA mRNA] (PMID 35526705)
- Melatonin promotes the reaction [Zinc Sulfate inhibits the reaction [Aluminum Chloride results in increased expression of NFKBIA mRNA]] (PMID 35526705)
- neferine inhibits the reaction [Aluminum Chloride results in increased expression of NFKBIA protein] (PMID 31860774)
- Zinc Sulfate inhibits the reaction [Aluminum Chloride results in increased expression of NFKBIA mRNA] (PMID 35526705)
- Zinc Sulfate promotes the reaction [Melatonin inhibits the reaction [Aluminum Chloride results in increased expression of NFKBIA mRNA]] (PMID 35526705)
- Nicotinamide Mononucleotide inhibits the reaction [Aluminum Chloride results in increased expression of NLRP3 mRNA] (PMID 30292833)
- Nicotinamide Mononucleotide inhibits the reaction [Aluminum Chloride results in increased expression of NLRP3 protein] (PMID 30292833)
- neferine inhibits the reaction [Aluminum Chloride results in increased expression of NOS1 protein] (PMID 31860774)
- [Aluminum Chloride co-treated with ferric chloride] results in increased expression of NOS2 protein (PMID 16728372)
- Prodigiosin inhibits the reaction [Aluminum Chloride results in increased expression of NOS2 mRNA] (PMID 36447373)
- Genistein inhibits the reaction [Aluminum Chloride results in decreased expression of PSEN2 mRNA] (PMID 28552514)
- Plant Extracts inhibits the reaction [Aluminum Chloride results in decreased expression of PSEN2 protein] (PMID 28552514)
- neferine inhibits the reaction [Aluminum Chloride results in increased expression of PTGS2 protein] (PMID 31860774)
- Plant Extracts inhibits the reaction [Aluminum Chloride results in increased expression of PTGS2 protein] (PMID 28552514)
- Prodigiosin inhibits the reaction [Aluminum Chloride results in increased expression of PTGS2 protein] (PMID 36447373)
- Nicotinamide Mononucleotide inhibits the reaction [Aluminum Chloride results in increased expression of PYCARD protein] (PMID 30292833)
- Plant Extracts inhibits the reaction [Aluminum Chloride results in increased expression of RELA protein] (PMID 28552514)
- Prodigiosin inhibits the reaction [Aluminum Chloride results in increased expression of RELA protein] (PMID 36447373)
- ginsenoside Rb1 inhibits the reaction [Aluminum Chloride results in decreased expression of RUNX2 mRNA] (PMID 27470910)
- Aluminum Chloride inhibits the reaction [SMAD2 protein binds to SMAD3 protein binds to SMAD4 protein] (PMID 26658030)
- Aluminum Chloride results in decreased expression of [SMAD2 protein binds to SMAD3 protein binds to SMAD4 protein] (PMID 27720690)
- TGFB1 protein inhibits the reaction [Aluminum Chloride results in decreased expression of [SMAD2 protein binds to SMAD3 protein binds to SMAD4 protein]] (PMID 27720690)
- TGFB1 protein inhibits the reaction [Aluminum Chloride results in increased expression of SMAD7 mRNA] (PMID 27720690)
- [Aluminum Chloride results in increased abundance of Aluminum] which results in increased expression of SNCA protein (PMID 32959702)
- Sildenafil Citrate inhibits the reaction [[Aluminum Chloride results in increased abundance of Aluminum] which results in increased expression of SNCA protein] (PMID 32959702)
- Ellagic Acid inhibits the reaction [Aluminum Chloride results in decreased expression of SOD1 mRNA] (PMID 34944019)
- Ellagic Acid inhibits the reaction [Aluminum Chloride results in decreased expression of SOD1 protein] (PMID 34944019)
- [Acrylamide co-treated with Aluminum Chloride] results in increased expression of SOD2 mRNA (PMID 25858877)
- ginsenoside Rb1 inhibits the reaction [Aluminum Chloride results in decreased expression of TGFB1 mRNA] (PMID 27470910)
- TGFB1 protein inhibits the reaction [Aluminum Chloride results in decreased expression of TGFB1 mRNA] (PMID 27720690, 27720690)
- TGFB1 protein inhibits the reaction [Aluminum Chloride results in decreased expression of TGFB1 protein] (PMID 27720690)
- TGFB1 protein inhibits the reaction [Aluminum Chloride results in decreased expression of TGFBR1 mRNA] (PMID 27720690)
- TGFB1 protein inhibits the reaction [Aluminum Chloride results in decreased expression of TGFBR2 mRNA] (PMID 27720690)
- [Galactose co-treated with Aluminum Chloride] results in increased expression of TICAM1 mRNA (PMID 29405769)
- thymoquinone inhibits the reaction [[Galactose co-treated with Aluminum Chloride] results in increased expression of TICAM1 mRNA] (PMID 29405769)
- [Galactose co-treated with Aluminum Chloride] results in increased expression of TLR2 mRNA (PMID 29405769)
- thymoquinone inhibits the reaction [[Galactose co-treated with Aluminum Chloride] results in increased expression of TLR2 mRNA] (PMID 29405769)
- [Galactose co-treated with Aluminum Chloride] results in increased expression of TLR4 mRNA (PMID 29405769)
- thymoquinone inhibits the reaction [[Galactose co-treated with Aluminum Chloride] results in increased expression of TLR4 mRNA] (PMID 29405769)
- [Acrylamide co-treated with Aluminum Chloride] results in increased expression of TNF mRNA (PMID 25858877)
- [Aluminum Chloride co-treated with Acrylamide] results in increased expression of TNF mRNA (PMID 25934431)
- [Aluminum Chloride results in increased abundance of Aluminum] which results in increased expression of TNF protein (PMID 32959702)
- [Biotin co-treated with coenzyme Q10] inhibits the reaction [Aluminum Chloride results in increased expression of TNF protein] (PMID 32383521)
- Biotin inhibits the reaction [Aluminum Chloride results in increased expression of TNF protein] (PMID 32383521)
- coenzyme Q10 inhibits the reaction [Aluminum Chloride results in increased expression of TNF protein] (PMID 32383521)
- [Galactose co-treated with Aluminum Chloride] results in increased expression of TNF protein (PMID 29405769)
- Genistein inhibits the reaction [Aluminum Chloride results in increased expression of TNF mRNA] (PMID 28552514)
- Melatonin inhibits the reaction [Aluminum Chloride results in increased expression of TNF protein] (PMID 35526705)
- Melatonin promotes the reaction [Zinc Sulfate inhibits the reaction [Aluminum Chloride results in increased expression of TNF protein]] (PMID 35526705)
- neferine inhibits the reaction [Aluminum Chloride results in increased expression of TNF protein] (PMID 31860774)
- Prodigiosin inhibits the reaction [Aluminum Chloride results in increased expression of TNF protein] (PMID 36447373)
- Sildenafil Citrate inhibits the reaction [[Aluminum Chloride results in increased abundance of Aluminum] which results in increased expression of TNF protein] (PMID 32959702)
- thymoquinone inhibits the reaction [[Galactose co-treated with Aluminum Chloride] results in increased expression of TNF protein] (PMID 29405769)
- Zinc Sulfate inhibits the reaction [Aluminum Chloride results in increased expression of TNF protein] (PMID 35526705)
- Zinc Sulfate promotes the reaction [Melatonin inhibits the reaction [Aluminum Chloride results in increased expression of TNF protein]] (PMID 35526705)
- Nicotinamide Mononucleotide inhibits the reaction [Aluminum Chloride results in increased expression of TXNIP mRNA] (PMID 30292833)
- Nicotinamide Mononucleotide inhibits the reaction [Aluminum Chloride results in increased expression of TXNIP protein] (PMID 30292833)
- [Aluminum Chloride results in increased abundance of Aluminum] which results in increased expression of VCAM1 protein (PMID 32959702)
- Sildenafil Citrate inhibits the reaction [[Aluminum Chloride results in increased abundance of Aluminum] which results in increased expression of VCAM1 protein] (PMID 32959702)
- [Aluminum Chloride results in increased abundance of Aluminum] which results in decreased expression of VEGFA protein (PMID 32959702)
- Sildenafil Citrate inhibits the reaction [[Aluminum Chloride results in increased abundance of Aluminum] which results in decreased expression of VEGFA protein] (PMID 32959702)
- Melatonin inhibits the reaction [Aluminum Chloride results in decreased expression of WNT3 protein] (PMID 35526705)
- Melatonin promotes the reaction [Zinc Sulfate inhibits the reaction [Aluminum Chloride results in decreased expression of WNT3 protein]] (PMID 35526705)
- Zinc Sulfate inhibits the reaction [Aluminum Chloride results in decreased expression of WNT3 protein] (PMID 35526705)
- Zinc Sulfate promotes the reaction [Melatonin inhibits the reaction [Aluminum Chloride results in decreased expression of WNT3 protein]] (PMID 35526705)

Effects on cell and tissue processes:
- Aluminum Chloride results in increased acetylcholinesterase activity, in Hippocampus (PMID 34663170)
- Aluminum Chloride results in increased acetylcholinesterase activity, in Cerebral Cortex (PMID 34663170)
- Flavonoids inhibits the reaction [Aluminum Chloride results in increased acetylcholinesterase activity], in Hippocampus (PMID 34663170)
- Flavonoids inhibits the reaction [Aluminum Chloride results in increased acetylcholinesterase activity], in Cerebral Cortex (PMID 34663170)
- Rivastigmine inhibits the reaction [Aluminum Chloride results in increased acetylcholinesterase activity], in Hippocampus (PMID 34663170)
- Rivastigmine inhibits the reaction [Aluminum Chloride results in increased acetylcholinesterase activity], in Cerebral Cortex (PMID 34663170)
- Aluminum Chloride results in decreased adult walking behavior (PMID 35526705)
- Melatonin inhibits the reaction [Aluminum Chloride results in decreased adult walking behavior] (PMID 35526705)
